MNXR106464: D-glucose:quinone 1-oxidoreductase

Reaction: D-glucose (MNXM1364061) + Quinone (MNXM1776) = D-glucono-1,5-lactone (MNXM1369177) + a quinol (MNXM4100)
Not balanced or not checked.
Compounds:
- D-glucose (MNXM1364061; chebi:4167), C6H12O6, charge 0, SMILES OC[C@H]1OC(O)[C@H](O)[C@@H](O)[C@@H]1O
- Quinone (MNXM1776; keggC:C15602)
- D-glucono-1,5-lactone (MNXM1369177; chebi:16217), C6H10O6, charge 0, SMILES O=C1O[C@H](CO)[C@@H](O)[C@H](O)[C@H]1O
- a quinol (MNXM4100; metacycM:Reduced-Quinones), C6H2O2*4, charge 0, SMILES [*]C1=C([*])C(O)=C([*])C([*])=C1O
EC numbers: 1.1.5.9 (glucose 1-dehydrogenase (FAD, quinone))

The same reaction in each source database:
- KEGG R00305 (D-glucose:quinone 1-oxidoreductase): D-Glucose + Quinone <=> D-Glucono-1,5-lactone + Hydroquinone
